TCP11L2 (Homo sapiens): relations recorded in Comparative Toxicogenomics Database
Pathway Commons computed the links between genes from records about chemicals. Many just mean that two genes share a chemical or a treatment in the cited papers.

TCP11L2 has its expression controlled by INS [PMID 28628672].
TCP11L2 has its state changed by AQP7 [PMID 11972053, 32406909]; AQP9 [PMID 11972053, 19341753, 32406909]; AS3MT [PMID 28537708, 32406909]; CTSL [PMID 23968587, 32406909]; GSTO1 [PMID 16930657, 32406909]; PNP [PMID 12928150, 19248796, 32406909]; SLCO1B1 [PMID 16479312, 32406909].
TCP11L2 is affected by (-)-epigallocatechin 3-gallate [PMID 35701726]; 17beta-estradiol [PMID 31614463]; 3-isobutyl-1-methyl-7H-xanthine [PMID 28628672]; Copper [PMID 20971185]; Dasatinib [PMID 20579391]; Lactic Acid [PMID 30851411]; all-trans-retinoic acid [PMID 33167477]; alpha phellandrene [PMID 25075043]; aristolochic acid A [PMID 33212167]; arsenite(3-) [PMID 32406909]; beauvericin [PMID 32407736]; benzo[a]pyrene [PMID 21871943, 22300585, 27901495]; bisphenol A [PMID 25181051, 28628672, 29275510, 30951980, 33221593]; bisphenol F [PMID 28628672]; butanal [PMID 26079696]; cisplatin [PMID 27392435]; cyclosporin A [PMID 25562108]; dexamethasone [PMID 28628672]; dicrotophos [PMID 28302478]; dioxygen [PMID 24403227, 26516004]; doxorubicin [PMID 29803840]; enniatin [PMID 32407736]; indometacin [PMID 28628672]; leflunomide [PMID 28988120]; lucanthone [PMID 21148553].
TCP11L2 is affected by methotrexate [PMID 24449571]; nickel atom [PMID 24768652, 25583101]; nickel dichloride [PMID 21455298]; niclosamide [PMID 36318118]; paracetamol [PMID 22230336, 33387578]; pentanal [PMID 26079696]; phenethyl isothiocyanate [PMID 26678675]; phenobarbital [PMID 19159669, 23091169]; silicon dioxide [PMID 25895662]; sodium arsenite [PMID 28595984, 34032870]; sunitinib [PMID 31533062]; urethane [PMID 28818685].
TCP11L2 is in a complex with G3BP1.